# Plasmodium falciparum heme detoxification protein
Class: protein
Family: Haemoglobin degradation pathway enzymes

Ligands:
Lys01 (pIC50 7.7; plasmodium falciparum fcr3; Parasite lactate dehydrogenase (pLDH) assay; PMID 30344903)
Lys01 (pIC50 7.3; plasmodium falciparum k1; Parasite lactate dehydrogenase (pLDH) assay; PMID 30344903)